A compound

[Properties]
* Formula: C5H11O8P
* Exact mass: 230.0192
* Mol weight: 230.11

Name of this compound: alpha-L-Arabinose 1-phosphate
KEGG compound C06239

[Cross-references]
* PubChem: 8480
* NIKKAJI: J2.575.477H
